MNXR169023: reaction in the MetaNetX namespace

Reaction: reduced [NADPH--hemoprotein reductase] + progesterone + O2 = oxidized [NADPH--hemoprotein reductase] + 6beta-hydroxyprogesterone + H2O
Not balanced or not checked.

The same reaction in each source database:
- Rhea 47252: progesterone + reduced [NADPH--hemoprotein reductase] + O2 = 6beta-hydroxyprogesterone + oxidized [NADPH--hemoprotein reductase] + H2O + H(+)
